POLDIP3 (Homo sapiens): relations recorded in PhosphoSitePlus

POLDIP3 has its phosphorylation controlled by CHEK1 [PMID 20068231, 21851590]; RPS6KB1 [PMID 15341740, 16984396, 23186163, 23749302, 23911959, 24003220 and 1 more].